Curated chemical-gene interactions, Comparative Toxicogenomics Database
Organism: Homo sapiens

The compound results in decreased expression of mRNA:
- NR5A2 (PMID 16357189)

Compound: 7-(2-(2,2-difluoroethoxy)-3,5-di-tert-butylbenzene)-3-methylocta-2,4,6-trienoic acid (MeSH C508470)
